A KEGG ortholog group

Functional classification
  KEGG Orthology (KO) > Brite Hierarchies > Protein families: signaling and cellular processes > Domain-containing proteins not elsewhere classified
  Domain-containing proteins not elsewhere classified > Other domain-containing proteins > BTB-POZ domain-containing proteins

The ortholog described above: inhibitor of Bruton tyrosine kinase
KEGG ortholog K24810
Symbol: IBTK

Genes in model organisms
  Homo sapiens (human): IBTK
  Mus musculus (house mouse): Ibtk
  Drosophila melanogaster (fruit fly): CG8060
  Arabidopsis thaliana (thale cress): AT3G03790
  Rattus norvegicus (rat): Ibtk
  Danio rerio (zebrafish): ibtk
  Schizosaccharomyces pombe (fission yeast): btb1
  Oryza sativa japonica (Japanese rice): 4342482

Cross-references
  GO: 0030292

References
  Spatuzza C et al. Physical and functional characterization of the genetic locus of IBtk, an inhibitor of Bruton's tyrosine kinase: evidence for three protein isoforms of IBtk. Nucleic Acids Res 36:4402-16 (2008) doi:10.1093/nar/gkn413
